Automatic matches of the figure's words to Homo sapiens gene names (unchecked): TRPM5, CALHM1, CALHM3, PLCB2, TRPV1, DPP4
Automatic matches of the figure's words to Mus musculus gene names (unchecked): Trpm5, Calhm1, Calhm3, Plcb2, Trpv1, H20, Dpp4

Caption: Sweet taste transduction uses multiple pathways in type II taste bud cells. The “canonical pathway” implies the activation of gustducin by T1R3/T1R2 receptor, which then promotes: intracellular Ca2+ rise via PLCβ2/IP3 signaling, cell depolarization via TRPM5 and ATP release. Non-caloric sweeteners may preferentially use the PLCβ2/IP3 pathway, while sugars may rather activate a cAMP/PKA pathway, depolarizing the cell via K+ channels inhibition. The “alternative pathway” possibly involves glucose influx via GLUTs and/or SGLT1, increase of ATP and inhibition of KATP-mediated K+ outflow. This may induce GLP-1 release. Abbreviations: AQP, aquaporins; DPP4, dipeptidyl peptidase 4; CALHM1/3, Ca2+ homeostasis modulator 1/3; VDKC, voltage-dependent K+ channel; P2R, purinergic receptor class 2; GLP-1R, GLP-1 receptor.
Paper: Sweet Taste Is Complex: Signaling Cascades and Circuits Involved in Sweet Sensation. Elena von Molitor, et al. Front Hum Neurosci. 2021;15:667709. PMC8258107, F1
Pathway figure: Sweet Taste Is Complex: Signaling Cascades and Circuits Involved in Sweet Sensation
